MNXR148137: GDP-6-deoxy-D-mannose:NADP+ 4-oxidoreductase

Reaction: GDP-4-dehydro-alpha-D-rhamnose (MNXM1104155) + H(+) (MNXM1) + NADPH (MNXM738702) = GDP-alpha-D-rhamnose (MNXM1829) + NADP(+) (MNXM5)
Mass and charge balanced.
Compounds:
- GDP-4-dehydro-alpha-D-rhamnose (MNXM1104155; chebi:57964), C16H21N5O15P2, charge -2, SMILES C[C@H]1O[C@H](OP(=O)([O-])OP(=O)([O-])OC[C@H]2O[C@@H](N3C=NC4=C3N=C(N)NC4=O)[C@H](O)[C@@H]2O)[C@@H](O)[C@@H](O)C1=O
- H(+) (MNXM1; mnx:PROTON), H, charge 1, SMILES [H+]
- NADPH (MNXM738702; chebi:57783), C21H26N7O17P3, charge -4, SMILES NC(=O)C1=CN([C@@H]2O[C@H](COP(=O)([O-])OP(=O)([O-])OC[C@H]3O[C@@H](N4C=NC5=C4N=CN=C5N)[C@H](OP(=O)([O-])[O-])[C@@H]3O)[C@@H](O)[C@H]2O)C=CC1
- GDP-alpha-D-rhamnose (MNXM1829; chebi:58224), C16H23N5O15P2, charge -2, SMILES C[C@H]1O[C@H](OP(=O)([O-])OP(=O)([O-])OC[C@H]2O[C@@H](N3C=NC4=C3N=C(N)NC4=O)[C@H](O)[C@@H]2O)[C@@H](O)[C@@H](O)[C@@H]1O
- NADP(+) (MNXM5; chebi:58349), C21H25N7O17P3, charge -3, SMILES NC(=O)C1=CC=C[N+]([C@@H]2O[C@H](COP(=O)([O-])OP(=O)([O-])OC[C@H]3O[C@@H](N4C=NC5=C4N=CN=C5N)[C@H](OP(=O)([O-])[O-])[C@@H]3O)[C@@H](O)[C@H]2O)=C1
EC numbers: 1.1.1.187 (GDP-4-dehydro-D-rhamnose reductase); 1.1.1.281 (GDP-4-dehydro-6-deoxy-D-mannose reductase)

The same reaction in each source database:
- KEGG R03399 (GDP-6-deoxy-D-mannose:NADP+ 4-oxidoreductase): GDP-6-deoxy-D-mannose + NADP+ <=> GDP-4-dehydro-6-deoxy-D-mannose + NADPH + H+
- Rhea 13829: GDP-alpha-D-rhamnose + NADP(+) = GDP-4-dehydro-alpha-D-rhamnose + NADPH + H(+)
- ModelSEED rxn02440 (GDP-6-deoxy-D-mannose:NADP+ 4-oxidoreductase; GDP-4-dehydro-6-deoxy-D-mannose reductase; GDP-4-keto-6-deoxy-D-mannose reductase [ambiguous]; GDP-6-deoxy-D-lyxo-4-hexulose reductase; GDP-6-deoxy-D-mannose:NAD(P)+ 4-oxidoreductase (D-rhamnose-forming); R03399; Rmd): NADP + GDP-D-rhamnose = NADPH + H+ + GDP-4-dehydro-D-rhamnose
